Fulvestrant (part 10 of 19)
Homo sapiens, Comparative Toxicogenomics Database, MeSH D000077267

- [bisphenol S co-treated with Fulvestrant] results in increased methylation of LARGE1 gene (PMID 31601247)
- [bisphenol A co-treated with Fulvestrant] results in increased methylation of LASP1 gene (PMID 31601247)
- [bisphenol A co-treated with Fulvestrant] results in decreased methylation of LBP gene (PMID 31601247)
- [bisphenol A co-treated with Fulvestrant] results in increased methylation of LBR gene (PMID 31601247)
- [bisphenol A co-treated with Fulvestrant] results in increased methylation of LCA5L gene (PMID 31601247)
- [bisphenol A co-treated with Fulvestrant] results in decreased methylation of LCAT gene (PMID 31601247)
- [bisphenol A co-treated with Fulvestrant] results in decreased methylation of LCE3D gene (PMID 31601247)
- [bisphenol A co-treated with Fulvestrant] results in decreased methylation of LCMT1 gene (PMID 31601247)
- [bisphenol A co-treated with Fulvestrant] results in decreased methylation of LCN1 gene (PMID 31601247)
- [bisphenol A co-treated with Fulvestrant] results in increased methylation of LDAH gene (PMID 31601247)
- [bisphenol A co-treated with Fulvestrant] results in increased methylation of LDB2 gene (PMID 31601247)
- [bisphenol A co-treated with Fulvestrant] results in increased methylation of LDB3 gene (PMID 31601247)
- [bisphenol S co-treated with Fulvestrant] results in increased methylation of LDHB gene (PMID 31601247)
- Fulvestrant inhibits the reaction [Genistein inhibits the reaction [Dexamethasone results in increased expression of LEFTY1 mRNA]] (PMID 25136773)
- [bisphenol A co-treated with Fulvestrant] results in increased methylation of LETM2 gene (PMID 31601247)
- [bisphenol A co-treated with Fulvestrant] results in decreased methylation of LETR1 gene (PMID 31601247)
- [bisphenol A co-treated with Fulvestrant] results in increased methylation of LFNG gene (PMID 31601247)
- arsenite inhibits the reaction [Fulvestrant results in increased expression of LGALS1 mRNA] (PMID 31646340)
- Estradiol inhibits the reaction [Fulvestrant results in increased expression of LGALS1 mRNA] (PMID 31646340)
- Fulvestrant inhibits the reaction [Cadmium results in decreased expression of LGALS1 mRNA] (PMID 31646340)
- [bisphenol A co-treated with Fulvestrant] results in increased methylation of LGALS12 gene (PMID 31601247)
- [bisphenol F co-treated with Fulvestrant] results in decreased methylation of LGALS13 gene (PMID 31601247)
- [bisphenol A co-treated with Fulvestrant] results in increased methylation of LHFPL2 gene (PMID 31601247)
- [bisphenol A co-treated with Fulvestrant] results in increased methylation of LHPP gene (PMID 31601247)
- [bisphenol A co-treated with Fulvestrant] results in decreased methylation of LHX2 gene (PMID 31601247)
- [bisphenol F co-treated with Fulvestrant] results in increased methylation of LHX4 gene (PMID 31601247)
- [bisphenol A co-treated with Fulvestrant] results in increased methylation of LILRA3 gene (PMID 31601247)
- [bisphenol A co-treated with Fulvestrant] results in decreased methylation of LIMCH1 gene (PMID 31601247)
- [bisphenol F co-treated with Fulvestrant] results in increased methylation of LIMK1 gene (PMID 31601247)
- [bisphenol A co-treated with Fulvestrant] results in decreased methylation of LIN28B gene (PMID 31601247)
- [bisphenol A co-treated with Fulvestrant] results in decreased methylation of LINC00200 gene (PMID 31601247)
- [bisphenol A co-treated with Fulvestrant] results in increased methylation of LINC00299 gene (PMID 31601247)
- [bisphenol A co-treated with Fulvestrant] results in increased methylation of LINC00311 gene (PMID 31601247)
- [bisphenol F co-treated with Fulvestrant] results in decreased methylation of LINC00320 gene (PMID 31601247)
- [bisphenol A co-treated with Fulvestrant] results in decreased methylation of LINC00327 gene (PMID 31601247)
- [bisphenol A co-treated with Fulvestrant] affects the methylation of LINC00359 gene (PMID 31601247)
- [bisphenol S co-treated with Fulvestrant] results in increased methylation of LINC00359 gene (PMID 31601247)
- [bisphenol A co-treated with Fulvestrant] affects the methylation of LINC00379 gene (PMID 31601247)
- [bisphenol A co-treated with Fulvestrant] results in decreased methylation of LINC00423 gene (PMID 31601247)
- [bisphenol S co-treated with Fulvestrant] results in increased methylation of LINC00426 gene (PMID 31601247)
- [bisphenol S co-treated with Fulvestrant] results in decreased methylation of LINC00446 gene (PMID 31601247)
- [bisphenol A co-treated with Fulvestrant] results in increased methylation of LINC00520 gene (PMID 31601247)
- [bisphenol S co-treated with Fulvestrant] results in decreased methylation of LINC00526 gene (PMID 31601247)
- [bisphenol A co-treated with Fulvestrant] results in decreased methylation of LINC00595 gene (PMID 31601247)
- [bisphenol A co-treated with Fulvestrant] results in increased methylation of LINC00608 gene (PMID 31601247)
- [bisphenol A co-treated with Fulvestrant] results in decreased methylation of LINC00616 gene (PMID 31601247)
- [bisphenol A co-treated with Fulvestrant] results in increased methylation of LINC00624 gene (PMID 31601247)
- [bisphenol A co-treated with Fulvestrant] results in decreased methylation of LINC00640 gene (PMID 31601247)
- [bisphenol S co-treated with Fulvestrant] results in decreased methylation of LINC00670 gene (PMID 31601247)
- [bisphenol A co-treated with Fulvestrant] results in decreased methylation of LINC00673 gene (PMID 31601247)
- [bisphenol A co-treated with Fulvestrant] results in increased methylation of LINC00693 gene (PMID 31601247)
- [bisphenol A co-treated with Fulvestrant] results in increased methylation of LINC00880 gene (PMID 31601247)
- [bisphenol A co-treated with Fulvestrant] results in decreased methylation of LINC00929 gene (PMID 31601247)
- [bisphenol A co-treated with Fulvestrant] results in increased methylation of LINC00933 gene (PMID 31601247)
- [bisphenol A co-treated with Fulvestrant] results in decreased methylation of LINC00955 gene (PMID 31601247)
- [bisphenol F co-treated with Fulvestrant] results in decreased methylation of LINC00968 gene (PMID 31601247)
- [bisphenol A co-treated with Fulvestrant] results in decreased methylation of LINC00971 gene (PMID 31601247)
- [bisphenol A co-treated with Fulvestrant] results in decreased methylation of LINC00996 gene (PMID 31601247)
- [bisphenol A co-treated with Fulvestrant] results in decreased methylation of LINC01019 gene (PMID 31601247)
- [bisphenol A co-treated with Fulvestrant] results in increased methylation of LINC01060 gene (PMID 31601247)
- [bisphenol S co-treated with Fulvestrant] results in decreased methylation of LINC01088 gene (PMID 31601247)
- [bisphenol A co-treated with Fulvestrant] results in increased methylation of LINC01089 gene (PMID 31601247)
- [bisphenol A co-treated with Fulvestrant] results in increased methylation of LINC01096 gene (PMID 31601247)
- [bisphenol A co-treated with Fulvestrant] results in decreased methylation of LINC01107 gene (PMID 31601247)
- [bisphenol A co-treated with Fulvestrant] results in increased methylation of LINC01140 gene (PMID 31601247)
- [bisphenol A co-treated with Fulvestrant] results in increased methylation of LINC01148 gene (PMID 31601247)
- [bisphenol A co-treated with Fulvestrant] results in decreased methylation of LINC01164 gene (PMID 31601247)
- [bisphenol A co-treated with Fulvestrant] results in decreased methylation of LINC01260 gene (PMID 31601247)
- [bisphenol A co-treated with Fulvestrant] results in increased methylation of LINC01305 gene (PMID 31601247)
- [bisphenol A co-treated with Fulvestrant] results in decreased methylation of LINC01532 gene (PMID 31601247)
- [bisphenol A co-treated with Fulvestrant] results in decreased methylation of LINC01551 gene (PMID 31601247)
- [bisphenol A co-treated with Fulvestrant] results in increased methylation of LINC01559 gene (PMID 31601247)
- [bisphenol A co-treated with Fulvestrant] results in decreased methylation of LINC01587 gene (PMID 31601247)
- [bisphenol S co-treated with Fulvestrant] results in increased methylation of LINC01588 gene (PMID 31601247)
- [bisphenol A co-treated with Fulvestrant] results in increased methylation of LINC01619 gene (PMID 31601247)
- [bisphenol A co-treated with Fulvestrant] results in increased methylation of LINC01630 gene (PMID 31601247)
- [bisphenol F co-treated with Fulvestrant] results in increased methylation of LINC01743 gene (PMID 31601247)
- [bisphenol A co-treated with Fulvestrant] results in increased methylation of LINC01951 gene (PMID 31601247)
- [bisphenol S co-treated with Fulvestrant] results in increased methylation of LINC01963 gene (PMID 31601247)
- [bisphenol S co-treated with Fulvestrant] results in increased methylation of LINC02112 gene (PMID 31601247)
- [bisphenol A co-treated with Fulvestrant] results in increased methylation of LINC02291 gene (PMID 31601247)
- [bisphenol A co-treated with Fulvestrant] results in decreased methylation of LINC02346 gene (PMID 31601247)
- [bisphenol S co-treated with Fulvestrant] results in increased methylation of LINC02532 gene (PMID 31601247)
- [bisphenol A co-treated with Fulvestrant] results in decreased methylation of LINC02610 gene (PMID 31601247)
- [bisphenol F co-treated with Fulvestrant] results in increased methylation of LINC02649 gene (PMID 31601247)
- [bisphenol A co-treated with Fulvestrant] results in increased methylation of LINC02731 gene (PMID 31601247)
- [bisphenol A co-treated with Fulvestrant] results in increased methylation of LINC02740 gene (PMID 31601247)
- [bisphenol S co-treated with Fulvestrant] results in decreased methylation of LINC02774 gene (PMID 31601247)
- [bisphenol A co-treated with Fulvestrant] results in decreased methylation of LINC02882 gene (PMID 31601247)
- [bisphenol S co-treated with Fulvestrant] results in increased methylation of LINC02909 gene (PMID 31601247)
- [bisphenol A co-treated with Fulvestrant] results in increased methylation of LINC03122 gene (PMID 31601247)
- [bisphenol F co-treated with Fulvestrant] results in increased methylation of LINC-PINT gene (PMID 31601247)
- [bisphenol A co-treated with Fulvestrant] results in increased methylation of LINC-ROR gene (PMID 31601247)
- [bisphenol S co-treated with Fulvestrant] results in decreased methylation of LINC-ROR gene (PMID 31601247)
- [bisphenol S co-treated with Fulvestrant] results in increased methylation of LIPA gene (PMID 31601247)
- [bisphenol A co-treated with Fulvestrant] results in decreased methylation of LIPN gene (PMID 31601247)
- [bisphenol A co-treated with Fulvestrant] results in decreased methylation of LMBR1L gene (PMID 31601247)
- [bisphenol A co-treated with Fulvestrant] results in decreased methylation of LMF1 gene (PMID 31601247)
- [bisphenol A co-treated with Fulvestrant] results in increased methylation of LMNTD2 gene (PMID 31601247)
- [bisphenol F co-treated with Fulvestrant] results in increased methylation of LMNTD2 gene (PMID 31601247)
- [bisphenol F co-treated with Fulvestrant] results in increased methylation of LMO1 gene (PMID 31601247)
- [bisphenol A co-treated with Fulvestrant] results in increased methylation of LMO7 gene (PMID 31601247)
- [bisphenol S co-treated with Fulvestrant] results in increased methylation of LMO7 gene (PMID 31601247)
- [bisphenol A co-treated with Fulvestrant] affects the methylation of LMX1A gene (PMID 31601247)
- [bisphenol A co-treated with Fulvestrant] affects the methylation of LONP2 gene (PMID 31601247)
- [bisphenol A co-treated with Fulvestrant] affects the methylation of LONRF2 gene (PMID 31601247)
- [bisphenol A co-treated with Fulvestrant] affects the methylation of LOXHD1 gene (PMID 31601247)
- [bisphenol S co-treated with Fulvestrant] results in decreased methylation of LOXL1 gene (PMID 31601247)
- [bisphenol A co-treated with Fulvestrant] results in increased methylation of LPAL2 gene (PMID 31601247)
- [bisphenol F co-treated with Fulvestrant] results in increased methylation of LPCAT1 gene (PMID 31601247)
- [bisphenol A co-treated with Fulvestrant] results in decreased methylation of LPGAT1 gene (PMID 31601247)
- [bisphenol A co-treated with Fulvestrant] results in increased methylation of LPIN3 gene (PMID 31601247)
- [bisphenol A co-treated with Fulvestrant] affects the methylation of LPL gene (PMID 31601247)
- [bisphenol F co-treated with Fulvestrant] results in decreased methylation of LRATD1 gene (PMID 31601247)
- [bisphenol A co-treated with Fulvestrant] results in increased methylation of LRCH1 gene (PMID 31601247)
- [bisphenol S co-treated with Fulvestrant] results in decreased methylation of LRCH2 gene (PMID 31601247)
- [bisphenol A co-treated with Fulvestrant] results in increased methylation of LRFN1 gene (PMID 31601247)
- [bisphenol A co-treated with Fulvestrant] results in increased methylation of LRFN5 gene (PMID 31601247)
- [bisphenol A co-treated with Fulvestrant] results in increased methylation of LRIG1 gene (PMID 31601247)
- [bisphenol A co-treated with Fulvestrant] results in decreased methylation of LRMDA gene (PMID 31601247)
- [bisphenol A co-treated with Fulvestrant] results in increased methylation of LRP1 gene (PMID 31601247)
- [bisphenol A co-treated with Fulvestrant] results in increased methylation of LRRC1 gene (PMID 31601247)
- [bisphenol A co-treated with Fulvestrant] results in decreased methylation of LRRC10B gene (PMID 31601247)
- [bisphenol A co-treated with Fulvestrant] results in increased methylation of LRRC2 gene (PMID 31601247)
- [bisphenol A co-treated with Fulvestrant] results in decreased methylation of LRRC27 gene (PMID 31601247)
- [bisphenol A co-treated with Fulvestrant] affects the methylation of LRRC31 gene (PMID 31601247)
- [bisphenol A co-treated with Fulvestrant] results in increased methylation of LRRC34 gene (PMID 31601247)
- [bisphenol A co-treated with Fulvestrant] results in increased methylation of LRRC49 gene (PMID 31601247)
- [bisphenol A co-treated with Fulvestrant] results in decreased methylation of LRRC52-AS1 gene (PMID 31601247)
- [bisphenol A co-treated with Fulvestrant] results in decreased methylation of LRRC7 gene (PMID 31601247)
- [bisphenol A co-treated with Fulvestrant] results in increased methylation of LRRC73 gene (PMID 31601247)
- [bisphenol A co-treated with Fulvestrant] results in decreased methylation of LRRC8D gene (PMID 31601247)
- [bisphenol S co-treated with Fulvestrant] results in increased methylation of LRRC8E gene (PMID 31601247)
- [bisphenol A co-treated with Fulvestrant] results in decreased methylation of LRRFIP1 gene (PMID 31601247)
- [bisphenol F co-treated with Fulvestrant] results in decreased methylation of LRRFIP1 gene (PMID 31601247)
- [bisphenol A co-treated with Fulvestrant] results in increased methylation of LRRFIP2 gene (PMID 31601247)
- [bisphenol F co-treated with Fulvestrant] results in decreased methylation of LRRFIP2 gene (PMID 31601247)
- [bisphenol A co-treated with Fulvestrant] results in increased methylation of LRRK1 gene (PMID 31601247)
- [bisphenol A co-treated with Fulvestrant] results in increased methylation of LRRTM4 gene (PMID 31601247)
- [bisphenol A co-treated with Fulvestrant] results in decreased methylation of LSAMP gene (PMID 31601247)
- [bisphenol A co-treated with Fulvestrant] results in increased methylation of LSM2 gene (PMID 31601247)
- [bisphenol A co-treated with Fulvestrant] results in decreased methylation of LSM6 gene (PMID 31601247)
- [bisphenol F co-treated with Fulvestrant] results in increased methylation of LSP1 gene (PMID 31601247)
- [bisphenol S co-treated with Fulvestrant] results in increased methylation of LST1 gene (PMID 31601247)
- arsenite inhibits the reaction [Fulvestrant results in decreased expression of LTBP1 mRNA] (PMID 31646340)
- Cadmium inhibits the reaction [Fulvestrant results in decreased expression of LTBP1 mRNA] (PMID 31646340)
- [bisphenol A co-treated with Fulvestrant] affects the methylation of LTBP4 gene (PMID 31601247)
- [bisphenol A co-treated with Fulvestrant] results in decreased methylation of LTBR gene (PMID 31601247)
- [bisphenol A co-treated with Fulvestrant] results in decreased methylation of LTF gene (PMID 31601247)
- Fulvestrant inhibits the reaction [arsenite results in decreased expression of LTF mRNA] (PMID 31646340)
- Fulvestrant inhibits the reaction [Cadmium results in decreased expression of LTF mRNA] (PMID 31646340)
- Fulvestrant inhibits the reaction [Estradiol results in decreased expression of LTF mRNA] (PMID 31646340)
- [bisphenol A co-treated with Fulvestrant] results in decreased methylation of LTN1 gene (PMID 31601247)
- [bisphenol A co-treated with Fulvestrant] results in increased methylation of LTV1 gene (PMID 31601247)
- [bisphenol A co-treated with Fulvestrant] results in increased methylation of LUC7L gene (PMID 31601247)
- [bisphenol A co-treated with Fulvestrant] results in increased methylation of LUZP1 gene (PMID 31601247)
- [bisphenol A co-treated with Fulvestrant] results in decreased methylation of LY96 gene (PMID 31601247)
- [bisphenol F co-treated with Fulvestrant] results in increased methylation of LYN gene (PMID 31601247)
- [bisphenol A co-treated with Fulvestrant] results in decreased methylation of LYPD6 gene (PMID 31601247)
- [bisphenol A co-treated with Fulvestrant] results in increased methylation of LYPD6B gene (PMID 31601247)
- [bisphenol A co-treated with Fulvestrant] results in increased methylation of LYSET gene (PMID 31601247)
- [bisphenol S co-treated with Fulvestrant] results in decreased methylation of LYSMD3 gene (PMID 31601247)
- [bisphenol A co-treated with Fulvestrant] results in increased methylation of LYST gene (PMID 31601247)
- [bisphenol A co-treated with Fulvestrant] affects the methylation of MACF1 gene (PMID 31601247)
- [bisphenol S co-treated with Fulvestrant] results in increased methylation of MACF1 gene (PMID 31601247)
- [bisphenol A co-treated with Fulvestrant] results in increased methylation of MACO1 gene (PMID 31601247)
- [bisphenol A co-treated with Fulvestrant] affects the methylation of MACROD2 gene (PMID 31601247)
- [bisphenol S co-treated with Fulvestrant] results in increased methylation of MACROD2 gene (PMID 31601247)
- [bisphenol A co-treated with Fulvestrant] results in increased methylation of MACROH2A2 gene (PMID 31601247)
- [bisphenol A co-treated with Fulvestrant] affects the methylation of MAD1L1 gene (PMID 31601247)
- [Fulvestrant co-treated with Sirolimus] results in decreased expression of MAD2L1 mRNA (PMID 19016759)
- [bisphenol A co-treated with Fulvestrant] results in increased methylation of MAF gene (PMID 31601247)
- Estradiol inhibits the reaction [Fulvestrant results in increased expression of MAFF mRNA] (PMID 31646340)
- Fulvestrant inhibits the reaction [arsenite results in increased expression of MAFF mRNA] (PMID 31646340)
- [bisphenol A co-treated with Fulvestrant] results in decreased methylation of MAGEF1 gene (PMID 31601247)
- [bisphenol A co-treated with Fulvestrant] results in decreased methylation of MAGI2 gene (PMID 31601247)
- [bisphenol F co-treated with Fulvestrant] results in decreased methylation of MAGI2 gene (PMID 31601247)
- [bisphenol F co-treated with Fulvestrant] results in decreased methylation of MAGI2-AS3 gene (PMID 31601247)
- [bisphenol A co-treated with Fulvestrant] results in increased methylation of MAJIN gene (PMID 31601247)
- [bisphenol A co-treated with Fulvestrant] results in decreased methylation of MAMDC2 gene (PMID 31601247)
- [bisphenol A co-treated with Fulvestrant] affects the methylation of MAML3 gene (PMID 31601247)
- [bisphenol F co-treated with Fulvestrant] results in increased methylation of MAML3 gene (PMID 31601247)
- [bisphenol A co-treated with Fulvestrant] results in increased methylation of MAN1C1 gene (PMID 31601247)
- [bisphenol A co-treated with Fulvestrant] results in decreased methylation of MAN2C1 gene (PMID 31601247)
- [bisphenol A co-treated with Fulvestrant] results in increased methylation of MAOA gene (PMID 31601247)
- [bisphenol S co-treated with Fulvestrant] results in decreased methylation of MAOA gene (PMID 31601247)
- [bisphenol A co-treated with Fulvestrant] affects the methylation of MAOB gene (PMID 31601247)
- [bisphenol A co-treated with Fulvestrant] results in increased methylation of MAP2K2 gene (PMID 31601247)
- [bisphenol S co-treated with Fulvestrant] results in increased methylation of MAP2K4 gene (PMID 31601247)
- [bisphenol A co-treated with Fulvestrant] results in decreased methylation of MAP2K6 gene (PMID 31601247)
- [bisphenol A co-treated with Fulvestrant] results in decreased methylation of MAP3K2 gene (PMID 31601247)
- [bisphenol F co-treated with Fulvestrant] results in decreased methylation of MAP3K7CL gene (PMID 31601247)
- [bisphenol A co-treated with Fulvestrant] results in increased methylation of MAP4K2 gene (PMID 31601247)
- [bisphenol A co-treated with Fulvestrant] results in increased methylation of MAP4K3-DT gene (PMID 31601247)
- [bisphenol F co-treated with Fulvestrant] results in increased methylation of MAP4K3-DT gene (PMID 31601247)
- [bisphenol A co-treated with Fulvestrant] affects the methylation of MAP4K4 gene (PMID 31601247)
- [bisphenol A co-treated with Fulvestrant] results in increased methylation of MAP6D1 gene (PMID 31601247)
- [bisphenol S co-treated with Fulvestrant] results in increased methylation of MAP7D1 gene (PMID 31601247)
- Fulvestrant inhibits the reaction [2-amino-1-methyl-6-phenylimidazo(4,5-b)pyridine results in increased expression of MAPK1 protein modified form] (PMID 15319301)
- Fulvestrant inhibits the reaction [4,4',4''-(4-propyl-((1)H)-pyrazole-1,3,5-triyl) tris-phenol inhibits the reaction [Glucose results in increased phosphorylation of MAPK1 protein]] (PMID 20962025)
- Fulvestrant inhibits the reaction [4-tert-octylphenol results in decreased phosphorylation of MAPK1 protein] (PMID 26133781)
- Fulvestrant inhibits the reaction [Atrazine results in increased phosphorylation of MAPK1 protein] (PMID 25616260)
- Fulvestrant inhibits the reaction [bis(4-oxyphenyl)sulfide results in increased phosphorylation of MAPK1 protein] (PMID 27880919)
- Fulvestrant inhibits the reaction [[bisphenol A co-treated with Dibutyl Phthalate] results in decreased phosphorylation of MAPK1 protein] (PMID 26133781)
- Fulvestrant inhibits the reaction [[bisphenol A co-treated with Diethylhexyl Phthalate] results in decreased phosphorylation of MAPK1 protein] (PMID 26133781)
- Fulvestrant inhibits the reaction [bisphenol AF results in increased phosphorylation of MAPK1 protein] (PMID 30590302, 31059536)
- Fulvestrant inhibits the reaction [bisphenol A results in decreased phosphorylation of MAPK1 protein] (PMID 26133781)
- Fulvestrant inhibits the reaction [bisphenol A results in increased phosphorylation of MAPK1 protein] (PMID 28736254, 29383186)
- Fulvestrant inhibits the reaction [Cadmium Chloride results in increased phosphorylation of and results in increased activity of MAPK1 protein] (PMID 27071941)
- Fulvestrant inhibits the reaction [Cadmium Chloride results in increased phosphorylation of MAPK1 protein] (PMID 17125913, 19041697, 30682495)
- Fulvestrant inhibits the reaction [Cadmium results in increased phosphorylation of MAPK1 protein] (PMID 17125913, 26006730)
- Fulvestrant inhibits the reaction [Dibutyl Phthalate results in increased phosphorylation of MAPK1 protein] (PMID 36089060)
- Fulvestrant inhibits the reaction [Diethylhexyl Phthalate results in decreased phosphorylation of MAPK1 protein] (PMID 26133781)
- Fulvestrant inhibits the reaction [Estradiol results in increased activity of MAPK1 protein] (PMID 14710592)
- Fulvestrant inhibits the reaction [Estradiol results in increased expression of MAPK1 protein modified form] (PMID 15319301)
- Fulvestrant inhibits the reaction [Estradiol results in increased phosphorylation of and results in increased activity of MAPK1 protein] (PMID 17689939, 27071941)
- Fulvestrant inhibits the reaction [Estradiol results in increased phosphorylation of MAPK1 protein] (PMID 20875696, 25616260)
- Fulvestrant inhibits the reaction [Ethinyl Estradiol results in increased activity of MAPK1 protein] (PMID 14710592)
- Fulvestrant inhibits the reaction [luteolin-7-glucoside inhibits the reaction [1-Methyl-4-phenylpyridinium results in decreased phosphorylation of MAPK1 protein]] (PMID 31381935)
- Fulvestrant inhibits the reaction [Resveratrol results in increased phosphorylation of and results in increased activity of MAPK1 protein] (PMID 17689939)
- Fulvestrant inhibits the reaction [tetrachlorodian results in increased phosphorylation of MAPK1 protein] (PMID 33582643)
- Fulvestrant inhibits the reaction [[Tetradecanoylphorbol Acetate co-treated with bisphenol A] results in increased phosphorylation of MAPK1 protein] (PMID 25128825)
- [U 0126 results in decreased phosphorylation of [MAPK3 protein co-treated with MAPK1 protein]] which results in decreased susceptibility to Fulvestrant (PMID 24440569)
- [bisphenol A co-treated with Fulvestrant] affects the methylation of MAPK10 gene (PMID 31601247)
- [bisphenol A co-treated with Fulvestrant] results in increased methylation of MAPK14 gene (PMID 31601247)
- [bisphenol A co-treated with Fulvestrant] results in decreased methylation of MAPK1IP1L gene (PMID 31601247)
- Fulvestrant inhibits the reaction [2-amino-1-methyl-6-phenylimidazo(4,5-b)pyridine results in increased expression of MAPK3 protein modified form] (PMID 15319301)
- Fulvestrant inhibits the reaction [4,4',4''-(4-propyl-((1)H)-pyrazole-1,3,5-triyl) tris-phenol inhibits the reaction [Glucose results in increased phosphorylation of MAPK3 protein]] (PMID 20962025)
- Fulvestrant inhibits the reaction [4-tert-octylphenol results in decreased phosphorylation of MAPK3 protein] (PMID 26133781)
- Fulvestrant inhibits the reaction [Atrazine results in increased phosphorylation of MAPK3 protein] (PMID 25616260)
- Fulvestrant inhibits the reaction [bis(4-oxyphenyl)sulfide results in increased phosphorylation of MAPK3 protein] (PMID 27880919)
- Fulvestrant inhibits the reaction [[bisphenol A co-treated with Dibutyl Phthalate] results in decreased phosphorylation of MAPK3 protein] (PMID 26133781)
- Fulvestrant inhibits the reaction [[bisphenol A co-treated with Diethylhexyl Phthalate] results in decreased phosphorylation of MAPK3 protein] (PMID 26133781)
- Fulvestrant inhibits the reaction [bisphenol AF results in increased phosphorylation of MAPK3 protein] (PMID 30590302, 31059536)
- Fulvestrant inhibits the reaction [bisphenol A results in decreased phosphorylation of MAPK3 protein] (PMID 26133781)
- Fulvestrant inhibits the reaction [bisphenol A results in increased phosphorylation of MAPK3 protein] (PMID 28736254, 29383186)
- Fulvestrant inhibits the reaction [Cadmium Chloride results in increased phosphorylation of and results in increased activity of MAPK3 protein] (PMID 27071941)
- Fulvestrant inhibits the reaction [Cadmium Chloride results in increased phosphorylation of MAPK3 protein] (PMID 17125913, 19041697, 30682495)
- Fulvestrant inhibits the reaction [Cadmium results in increased phosphorylation of MAPK3 protein] (PMID 17125913, 26006730)
- Fulvestrant inhibits the reaction [Dibutyl Phthalate results in increased phosphorylation of MAPK3 protein] (PMID 36089060)
- Fulvestrant inhibits the reaction [Diethylhexyl Phthalate results in decreased phosphorylation of MAPK3 protein] (PMID 26133781)
- Fulvestrant inhibits the reaction [Estradiol results in increased expression of MAPK3 protein modified form] (PMID 15319301)
- Fulvestrant inhibits the reaction [Estradiol results in increased phosphorylation of and results in increased activity of MAPK3 protein] (PMID 17689939, 27071941)
- Fulvestrant inhibits the reaction [Estradiol results in increased phosphorylation of MAPK3 protein] (PMID 20875696, 25616260)
- Fulvestrant inhibits the reaction [luteolin-7-glucoside inhibits the reaction [1-Methyl-4-phenylpyridinium results in decreased phosphorylation of MAPK3 protein]] (PMID 31381935)
- Fulvestrant inhibits the reaction [Resveratrol results in increased phosphorylation of and results in increased activity of MAPK3 protein] (PMID 17689939)
- Fulvestrant inhibits the reaction [tetrachlorodian results in increased phosphorylation of MAPK3 protein] (PMID 33582643)
- Fulvestrant inhibits the reaction [[Tetradecanoylphorbol Acetate co-treated with bisphenol A] results in increased phosphorylation of MAPK3 protein] (PMID 25128825)
- [bisphenol A co-treated with Fulvestrant] results in decreased methylation of MAPK4 gene (PMID 31601247)
- [bisphenol S co-treated with Fulvestrant] results in decreased methylation of MAPKAPK3 gene (PMID 31601247)
- [bisphenol A co-treated with Fulvestrant] results in increased methylation of MAPRE3 gene (PMID 31601247)
- [bisphenol S co-treated with Fulvestrant] results in increased methylation of MARK3 gene (PMID 31601247)
- [bisphenol S co-treated with Fulvestrant] results in decreased methylation of MAST2 gene (PMID 31601247)
- [bisphenol A co-treated with Fulvestrant] results in increased methylation of MAST3 gene (PMID 31601247)
- [bisphenol F co-treated with Fulvestrant] results in increased methylation of MAST4 gene (PMID 31601247)
- [bisphenol S co-treated with Fulvestrant] results in decreased methylation of MAST4 gene (PMID 31601247)
- [bisphenol A co-treated with Fulvestrant] results in decreased methylation of MATN1 gene (PMID 31601247)
